SSBP1 (Homo sapiens): relations recorded in Comparative Toxicogenomics Database
This database curates links between chemicals and genes. Its gene-to-gene pairs are inferred by rule, often only because both genes are linked to the same chemical, so the cited papers may not show a direct effect.

SSBP1 has its state changed by AQP7 [PMID 11972053, 32406909]; AQP9 [PMID 11972053, 19341753, 32406909]; AS3MT [PMID 28537708, 32406909]; CTSL [PMID 23968587, 32406909]; GSTO1 [PMID 16930657, 32406909]; OGA; PNP [PMID 12928150, 19248796, 32406909]; SLCO1B1 [PMID 16479312, 32406909].
SSBP1 is affected by 2,3,7,8-tetrachlorodibenzodioxine [PMID 19684285]; 4,4'-sulfonyldiphenol [PMID 34186270]; Arsenic [PMID 16835338]; Arsenic Trioxide [PMID 20458559]; Bisphenol B [PMID 34186270]; CD437 [PMID 12958071]; CGP 52608 [PMID 28238834]; Mercury [PMID 19937285]; N-methyl-4-phenylpyridinium [PMID 24675778]; Vincristine [PMID 23649840]; aflatoxin B1 [PMID 27153756]; all-trans-retinoic acid [PMID 23724009]; arsenite(3-) [PMID 32406909]; atrazine [PMID 22378314, 27614199]; beauvericin [PMID 32407736]; bisphenol A [PMID 25181051, 29275510, 31629898, 33221593, 33670352, 34186270]; bisphenol F [PMID 34186270]; chloropicrin [PMID 26352163]; cisplatin [PMID 27594783]; cobalt dichloride [PMID 16622835, 19376846]; cycloheximide [PMID 19684285]; dicrotophos [PMID 28302478]; disodium selenite [PMID 18175754]; diuron [PMID 35967413]; dopamine [PMID 24675778].
SSBP1 is affected by doxorubicin [PMID 29803840]; enniatin [PMID 32407736]; enzyme inhibitor [PMID 23301498]; ethanol [PMID 29432896]; ivermectin [PMID 32959892]; lipopolysaccharide [PMID 31059760]; methylmercury chloride [PMID 28001369, 29104120]; methylparaben [PMID 31745603]; paracetamol [PMID 21420995, 25704631, 31059760, 33387578]; phenol red [PMID 31629898]; pinosylvin [PMID 23333577]; quercetin [PMID 21632981]; ribonucleotide; rotenone [PMID 21223980, 35544339]; selenomethionine [PMID 18444160]; testosterone enanthate [PMID 17440010]; ursodeoxycholic acid [PMID 18422935]; valproic acid [PMID 23179753, 24383497, 24935251, 25192806, 29154799]; vorinostat [PMID 27188386].
SSBP1 is in a complex with G3BP1; RORA.